MNXR152289: UDPglucose:dolichyl-phosphate beta-D-glucosyltransferase

Reaction: UDP (MNXM1102128) + Dolichyl beta-D-glucosyl phosphate (MNXM1103974) = dolichyl phosphate (MNXM1107957) + UDP-alpha-D-glucose (MNXM1364019)
Not balanced or not checked.
Compounds:
- UDP (MNXM1102128; chebi:58223), C9H11N2O12P2, charge -3, SMILES O=C1C=CN([C@@H]2O[C@H](COP(=O)([O-])OP(=O)([O-])[O-])[C@@H](O)[C@H]2O)C(=O)N1
- Dolichyl beta-D-glucosyl phosphate (MNXM1103974; seedM:cpd11831)
- dolichyl phosphate (MNXM1107957; chebi:16214), C25H45O4P, charge 0, SMILES CC(C)=CCC/C(C)=C/CC/C(C)=C/CC/C(C)=C\CCC(C)CCOP(=O)(O)O
- UDP-alpha-D-glucose (MNXM1364019; chebi:58885), C15H22N2O17P2, charge -2, SMILES O=C1C=CN([C@@H]2O[C@H](COP(=O)([O-])OP(=O)([O-])O[C@H]3O[C@H](CO)[C@@H](O)[C@H](O)[C@H]3O)[C@@H](O)[C@H]2O)C(=O)N1
EC numbers: 2.4.1.117 (dolichyl-phosphate beta-glucosyltransferase)

The same reaction in each source database:
- ModelSEED rxn05914 (UDPglucose:dolichyl-phosphate beta-D-glucosyltransferase; Dolichyl-phosphate beta-glucosyltransferase; R01005): UDP-glucose + H+ + Dolichyl phosphate = UDP + Dolichyl beta-D-glucosyl phosphate
- ModelSEED rxn31867 (Dolichyl-phosphate beta-glucosyltransferase; UDPglucose:dolichyl-phosphate beta-D-glucosyltransferase; rxn45_r): UDP-glucose + H+ + Dolichyl phosphate = UDP + Dolichyl beta-D-glucosyl phosphate
